3-hydroxy-urolithin (cpd32727) in ModelSEED biochemistry

formula C13H8O3, charge 0, mass 212.204; SMILES O=c1oc2cc(O)ccc2c2ccccc12; InChIKey WXUQMTRHPNOXBV-UHFFFAOYSA-N

Synonyms: urolithin B

MetaCyc CPD-20711

Formed in:
- Donor-H2 + 3,8-dihydroxy-urolithin <=> H2O + Acceptor + 3-hydroxy-urolithin (rxn40923)
- Donor-H2 + 3,9-dihydroxy-urolithin <=> H2O + Acceptor + 3-hydroxy-urolithin (rxn41071)
Consumed in:
- UDPglucuronate + 3-hydroxy-urolithin => UDP + H+ + urolithin B 3-O-glucuronide (rxn45882)